Possible Homo sapiens genes, matched automatically to the figure's text: IL4, CDH1, BMP7, CXCL14, SELE, NOS3, TSLP, MIP, IL6R, TLR2, TLR4, HLA-A, STAT3, HLA-E, TRAF6, BCL10, TAP2, GAPDH, GSS, MSRA, CEBPB, SOD2, GPX3, CAT, UCP2, SIGIRR

Caption: Proposed model showing molecular mechanisms of dysregulated immune pathways in diabetic renal tissues. Hyperglycemia alters four molecular processes implicated in the pathogenesis of diabetes complications: (1) polyol pathway, (2) increased expression of the receptor for advanced glycation end-product, (3) hexosamine pathway, and (4) protein kinase C (PKC) signaling. This results in chronic inflammation, accumulation of extracellular matrix proteins, tissue remodeling, mitochondrial dysfunction, and oxidative stress. Chronic activation of the key switches of proinflammatory responses, e.g., PKC-β, NF-κB, MAPKs, AKT, G protein-coupled receptors (GPCRs), and Toll-like receptors (TLRs) are induced. Oxidative stress from increased generation of reactive oxygen species (ROS), impaired mitochondrial function and diminished antioxidant capacity further exacerbates the proinflammatory state, especially when ROS and PKC-β are mutually activating and oxidative stress activates NF-κB. To combat and protect resident cells and tissue from unresolved inflammation, anti-inflammatory mechanisms involving negative regulators of proinflammatory molecules and signaling pathways (yellow letters), immunomodulatory molecules (e.g., IL4, TSLP, and CXCL14), and decoy receptors (e.g., IL1-R1, IL6-R1, and IL13RA2) are chronically activated. These inherent protective mechanisms however compromise antimicrobial defense by interfering with TLR and NF-κB signaling that in turn reduce expression of key players of innate and adaptive immunity (e.g., circulating antimicrobial peptides and complement factors, and proteins with important roles in antigen presentation). Impaired immunity predisposes to infections that activate cytoplasmic pathogen-associated molecular pattern receptors which recognize internalized bacterial and viral molecules. Information was derived from Ingenuity Pathways Knowledge Base and published literature. Red letters denote upregulation; green letters, downregulation; black letters, mechanisms/modulators not analyzed in this study
Paper: Negative regulatory responses to metabolically triggered inflammation impair renal epithelial immunity in diabetes mellitus. Nelson K. F. Chen, et al. J Mol Med (Berl). 2013 May;91(5):587-598. PMC3644409, Fig. 7
Pathway figure: Proposed model showing molecular mechanisms of dysregulated immune pathways in diabetic renal tissues
